2-acyl-4-prenylphloroglucinol 6-prenyltransferase
KEGG ortholog K21605
Symbol: PT2
EC: 2.5.1.137

## Functional classification
KEGG Orthology (KO) > Not Included in Pathway or Brite > Unclassified: metabolism > Enzymes with EC numbers
Enzymes > 2. Transferases > 2.5  Transferring alkyl or aryl groups, other than methyl groups > 2.5.1  Transferring alkyl or aryl groups, other than methyl groups (only sub-subclass identified to date) > 2.5.1.137  2-acyl-4-prenylphloroglucinol 6-prenyltransferase

## References
Li H et al. A heteromeric membrane-bound prenyltransferase complex from hop catalyzes three sequential aromatic prenylations in the bitter acid pathway. Plant Physiol 167:650-9 (2015) doi:10.1104/pp.114.253682
